Lymphotoxin-beta (gene LTB, UniProt Q06643, HMDBP02942, locus 6p21.3); also called LT-beta, TNF-C, Tumor necrosis factor C, Tumor necrosis factor ligand superfamily member 3

Organism: Homo sapiens
Type: enzyme
Location: Membrane; Single-pass type II membrane protein (Potential)
General function: Involved in tumor necrosis factor receptor binding
Specific function: Cytokine that binds to LTBR/TNFRSF3. May play a specific role in immune response regulation. Provides the membrane anchor for the attachment of the heterotrimeric complex to the cell surface. Isoform 2 is probably non-functional
Domains: TNF (PF00229)

Associated metabolites
Simvastatin

Gene Ontology
Component: cell part; membrane
Function: cytokine receptor binding; tumor necrosis factor receptor superfamily binding; tumor necrosis factor receptor binding; binding; receptor binding; protein binding
Process: immune system process; immune response

References
PMID 15489334, PMID 14656967, PMID 10202016, PMID 7916655, PMID 9299492